Text mining of the figure suggests these Homo sapiens genes: OMP, CD14, TLR1, TLR2, TLR4, MYD88, CDH5, ICAM1, VCAM1, ABCA1

Caption: Mechanisms of acute inflammation and molecular pathways induced by red complex bacteria and Fusobacterium nucleatum in endothelial cells. This figure depicts the interactions between Porphyromonas gingivalis, Tannerella forsythia, Treponema denticola, Fusobacterium nucleatum, and endothelial cells, highlighting their molecular mechanisms. The bacteria attach to endothelial cells via specific receptors and release virulence factors that activate pathways such as TLR-NF-κB, MAPK, MyD88, and PI3K signaling. These activations result in the upregulation of intercellular adhesion molecule-1 (ICAM-1), vascular cell adhesion molecule-1 (VCAM-1), E-selectin, P-selectin, and inflammatory cytokines, leading to enhanced adhesion molecule expression and chemokine secretion. Degradation of ApoB-100, aggregation of ox-LDL, and foam cell generation contribute to atherosclerosis. Reactive oxygen species (ROS) production, antioxidant depletion, reduced nitric oxide levels, and cardiomyocyte apoptosis via BAX protein activation further exacerbate endothelial dysfunction. Upregulation of matrix metalloproteinases (MMPs) and pro-inflammatory cytokines promotes vascular damage, linking these mechanisms to the progression of atherosclerosis (the figure is created in BioRender.com)
Paper: Unveiling the Molecular Crosstalk Between Periodontal and Cardiovascular Diseases: A Systematic Review. Gunaraj Dhungana, et al. Dent J (Basel). 2025 Mar;13(3). PMC11941040, F3
Pathway figure: Acute inflammation and molecular pathways induced by red complex bacteria and Fusobacterium nucleatum in endothelial cells
